Inositol phosphate metabolism in Thermotoga sp. RQ7
Subsystem of Gautam2020-Metabolic network of Thermotoga sp. Strain RQ7 (BioModels BIOMD0000001092), a genome-scale metabolic model of Thermotoga sp. RQ7. It holds 1 reaction and 1 gene.
The model assigns no subsystems; reactions are grouped by the KEGG pathway of their KEGG reaction, so a group may be only a fragment of its pathway.

1. Triose-phosphate isomerase, EC 5.3.1.1
   Glycerone_phosphate <-> Glyceraldehyde3_phosphate  (cytosol)
   Genes: TRQ7_RS01215